# small nucleolar RNA SNR48
KEGG ortholog K26462
Symbol: SNR48

## Functional classification
  KEGG Orthology (KO) > Brite Hierarchies > Protein families: genetic information processing > Ribosome biogenesis
  KEGG Orthology (KO) > Brite Hierarchies > RNA family > Non-coding RNAs
  Ribosome biogenesis > Related small nucleolar RNAs > Box C/D snoRNAs > SnoRNAs act as guides for 2'-O-ribose methylation
  Non-coding RNAs > Small non-coding RNA > Small nucleolar RNA

## Genes in model organisms
  Saccharomyces cerevisiae (budding yeast): SNR48

## References
  van Nues RW and Watkins NJ. Unusual C'/D' motifs enable box C/D snoRNPs to modify multiple sites in the same rRNA target region. Nucleic Acids Res 45:2016-2028 (2017) PMID:28204564
